Lysosomal alpha-mannosidase (gene MAN2B1, UniProt O00754, HMDBP11810, locus 19cen-q13.1); also called Laman, Lysosomal acid alpha-mannosidase, Mannosidase alpha class 2B member 1, Mannosidase alpha-B

Organism: Homo sapiens
EC: 3.2.1.24
Specific function: Necessary for the catabolism of N-linked carbohydrates released during glycoprotein turnover. Cleaves all known types of alpha-mannosidic linkages.

Reactions
reaction R08717 (experimental data)
reaction R08718 (experimental data)

Associated metabolites
Water; D-Mannose

Pathways
Lysosome (map04142); Other glycan degradation (map00511)

Gene Ontology
Biological process: mannose metabolic process; protein deglycosylation; learning or memory
Cellular component: lysosome
Molecular function: metal ion binding; alpha-mannosidase activity; mannose binding; zinc ion binding